Crosstalk between circRNAs and the PI3K/AKT signaling pathway in cancer progression
Crosstalk between circRNAs and the PI3K/AKT signaling pathway in cancer progression. Chen Xue, et al. Signal Transduct Target Ther. 2021;6:400. PMC8611092, F5

The mechanism of circRNAs and PI3K/AKT pathway in lung cancer. CircGFRA1 activates the PI3K/AKT pathway by downregulating the expression of miR-188-3p in lung cancer. Circ100876 affects biological functions via PI3K/AKT signaling by regulating the miR-636/RET axis. The circ0018818/miR-767-3p/NID1/PI3K/AKT axis also plays a key role in the progression of lung cancer. Image created with BioRender (https://biorender.com/)

Automatic matches of the figure's words to Homo sapiens gene names (unchecked): MIR636, RET, NID1
